# (Galf)3 (Glc)1 (*)2
KEGG glycan G11720

Properties:
- Composition: (Galf)3 (Glc)1 (*)2

Cross-references:
- GlyTouCan: G84648NL
- JCGGDB: JCGG-STR017989

References:
- Kogan G et al. Extracellular polysaccharides of Penicillium vermiculatum. Z Naturforsch [C] 57:452-8 (2002) PMID:12132684
